Regulon: CueR regulon
Organism: Caulobacter sp. K31
Source: RegPrecise 3
Regulator type: Transcription factor
Regulation mode: activator (repressor)
Size: 4 genes in 3 operons
Method: comparative genomics reconstruction; positions are relative to the first gene's start codon
Biological process: Copper resistance
Effector: Copper ion, (Cu+)
Regulator family: MerR
Regulator locus tag: Caul_2318
Regulog: CueR - Caulobacterales

Regulated operons:
Operon copA-cueR
  Site: ACCTTCCCATGATGGGAGGGA at -56 (score 5.6)
  copA (Caul_2317): Copper-translocating P-type ATPase (EC 3.6.3.4)
  cueR (Caul_2318): Copper-responsive transcriptional regulator, MerR family
Operon cueO
  Site: TCCTTCCCATCATTGGAATCT at -42 (score 5)
  cueO (Caul_2311): Multicopper oxidase
Operon copZ
  Site: ACCTTGCCATGATGGGAAGCC at -28 (score 5.5)
  copZ (Caul_2321): Copper chaperone
